Pathway figure: Proposed Metabolic Pathway Leading to Phase II Glucuronide Conjugates 14a and 14b, Detected in the Urine of MDA-MB-468 Xenograft-Bearing Athymic Nude Mice Following Intraperitoneal (IP) Administration of a 1:1 Molar Ratio of Prodrugs 10a and 10b
Paper: H2O2–Responsive Anticancer
Prodrug: Synthesis, Precision Deuteration in Search of In Vivo Metabolites,
and Activation Pathway. Eron Saxon, et al. J Med Chem. 2025 Dec 02;68(23). PMC12703749, F3
